# citR-ybdNM

Organism: Escherichia coli K-12 MG1655
Source: RegulonDB 14.5
Location: 634747-637618, reverse strand
Promoter sequences: the transcription start is the capital letter

Genes in order:
1. citR (b0603): DNA-binding transcriptional repressor CitR
2. ybdN (b0602): putative PAPS reductase/DUF3440 domain-containing protein YbdN
3. ybdM (b0601): ParB-like nuclease domain-containing protein YbdM

Transcription units:
- ybdM. Weak evidence.
- ybdN, from promoter ybdNp (sigma70), start -117 from ybdN, sequence atttattgaccgtctaaatgagagtttttgatatataactacagacagctactataacttTcatctatttattcacagcgc; activated by ArcA-phosphorylated, FNR, CysB-O-acetyl-L-serine. Weak evidence.
- citR. Weak evidence, PMID 26789284.
- citR, ybdN, ybdM; repressed by CitR. Weak evidence, PMID 35508583.
